Pathway figure: Possible reaction pathway with a catalytic amount of DDQ
Paper: Synthesis of Functionalized 4-Methylenetetrahydropyrans by Oxidative Activation of Cinnamyl or Benzyl Ethers. Arun K. Ghosh, et al. Tetrahedron Lett. ;53(20):2568-2570. PMC3388552, SF2
